Organism: Campylobacter lari (strain RM2100 / D67 / ATCC BAA-1060)

Member: GTP 3',8-cyclase, gene moaA (Cla_1426), UniProt B9KDV3, EC 4.1.99.22
  GTP + AH2 + S-adenosyl-L-methionine = (8S)-3',8-cyclo-7,8-dihydroguanosine 5'-triphosphate + 5'-deoxyadenosine + L-methionine + A + H(+) [RHEA:49576]
  Cofactors: [4Fe-4S] cluster
  Evidence for the pathway: by sequence model
Member: Cyclic pyranopterin monophosphate synthase, gene moaC (Cla_0145), UniProt B9KEM3, EC 4.6.1.17
  (8S)-3',8-cyclo-7,8-dihydroguanosine 5'-triphosphate = cyclic pyranopterin phosphate + diphosphate [RHEA:49580]
  Function: Catalyzes the conversion of (8S)-3',8-cyclo-7,8-dihydroguanosine 5'-triphosphate to cyclic pyranopterin monophosphate (cPMP).
  Evidence for the pathway: by sequence model

Pathway: molybdopterin biosynthesis (cofactor biosynthesis) in Campylobacter lari (strain RM2100 / D67 / ATCC BAA-1060).
